MNXR199546: reaction in the MetaNetX namespace

Reaction: an N-(1-deoxy-D-fructos-1-yl)amine + O2 = an oxidized N-(1-deoxy-D-fructos-1-yl)amine + H2O2
Not balanced or not checked.

The same reaction in each source database:
- MetaCyc RXN-22796: an N-(1-deoxy-D-fructos-1-yl)amine + dioxygen => an oxidized N-(1-deoxy-D-fructos-1-yl)amine + hydrogen peroxide
